EC 3.4.24.64: mitochondrial processing peptidase

Other names: processing enhancing peptidase
Class: Hydrolases (EC 3.-.-.-) > Acting on peptide bonds (peptidases) (EC 3.4.-.-) > Metalloendopeptidases (EC 3.4.24.-)
Reaction catalysed:
- Release of N-terminal transit peptides from precursor proteins imported into the mitochondrion, typically with Arg in position P2
Comments:
- Known from the mitochondrial matrix of fungi and mammals.
- Belongs to peptidase family M16.
- Formerly EC 3.4.99.41.
Cofactors recorded on its proteins: Zn(2+) (13)

Swiss-Prot proteins (13 in 13 organisms):
- Arabidopsis thaliana (Mouse-ear cress): MPPbeta (Q42290)
- Blastocladiella emersonii (Aquatic fungus): MPP1 (Q00302)
- Bos taurus (Bovine): PMPCB (Q3SZ71)
- Caenorhabditis elegans: mppb-1 (Q23295)
- Dictyostelium discoideum (Social amoeba): mppB (Q4W6B5)
- Homo sapiens (Human): PMPCB (O75439)
- Lentinula edodes (Shiitake mushroom) (Lentinus edodes): mppB (Q9Y8B5)
- Mus musculus (Mouse): Pmpcb (Q9CXT8)
- Neurospora crassa (strain ATCC 24698 / 74-OR23-1A / CBS 708.71 / DSM 1257 / FGSC 987): pep (P11913)
- Pongo abelii (Sumatran orangutan) (Pongo pygmaeus abelii): PMPCB (Q5REK3)
- Rattus norvegicus (Rat): Pmpcb (Q03346)
- Saccharomyces cerevisiae (strain ATCC 204508 / S288c) (Baker's yeast): MAS1 (P10507)
- Schizosaccharomyces pombe (strain 972 / ATCC 24843) (Fission yeast): qcr1 (Q9P7X1)
